Organism: Neisseria polysaccharea

Sub-pathway: L-arginine from L-ornithine and carbamoyl phosphate
Step 1 of 3: Ornithine carbamoyltransferase, gene argF, UniProt Q01327, EC 2.1.3.3
  carbamoyl phosphate + L-ornithine = L-citrulline + phosphate + H(+) [RHEA:19513]
  Location: Cytoplasm
  Function: Reversibly catalyzes the transfer of the carbamoyl group from carbamoyl phosphate (CP) to the N(epsilon) atom of ornithine (ORN) to produce L-citrulline.

Pathway: L-arginine biosynthesis (amino-acid biosynthesis) in Neisseria polysaccharea.
